EC 3.6.1.23: dUTP diphosphatase (BRENDA) (part 8 of 12)
Reaction: dUTP + H2O = dUMP + diphosphate

kcat/KM:
- 0.00013 mM-1 s-1 for dGTP (at 25°C in 25 mM MES, 5 mM NaCl, 25 mM MgCl2, 1 mM beta-mercaptoethanol, at pH 7.0); Plasmodium falciparum [Quesada-Soriano 2010]
- 0.00265 mM-1 s-1 for dATP (at 25°C in 25 mM MES, 5 mM NaCl, 25 mM MgCl2, 1 mM beta-mercaptoethanol, at pH 7.0); Plasmodium falciparum [Quesada-Soriano 2010]
- 0.00525 mM-1 s-1 for beta-L-2'-dUTP (at 25°C in 25 mM MES, 5 mM NaCl, 25 mM MgCl2, 1 mM beta-mercaptoethanol, at pH 7.0); Plasmodium falciparum [Quesada-Soriano 2010]
- 0.0061 mM-1 s-1 for beta-L-2'-dUTP (at 25°C in 25 mM MES, 5 mM NaCl, 25 mM MgCl2, 1 mM beta-mercaptoethanol, at pH 7.0); Homo sapiens [Quesada-Soriano 2010]
- 0.0092 mM-1 s-1 for dTTP (at 25°C in 25 mM MES, 5 mM NaCl, 25 mM MgCl2, 1 mM beta-mercaptoethanol, at pH 7.0); Plasmodium falciparum [Quesada-Soriano 2010]
- 0.01121 mM-1 s-1 for UTP (at 25°C in 25 mM MES, 5 mM NaCl, 25 mM MgCl2, 1 mM beta-mercaptoethanol, at pH 7.0); Plasmodium falciparum [Quesada-Soriano 2010]
- 0.01278 mM-1 s-1 for UTP (at 25°C in 25 mM MES, 5 mM NaCl, 25 mM MgCl2, 1 mM beta-mercaptoethanol, at pH 7.0); Homo sapiens [Quesada-Soriano 2010]
- 0.01971 mM-1 s-1 for dTTP (at 25°C in 25 mM MES, 5 mM NaCl, 25 mM MgCl2, 1 mM beta-mercaptoethanol, at pH 7.0); Homo sapiens [Quesada-Soriano 2010]
- 0.02172 mM-1 s-1 for dCTP (at 25°C in 25 mM MES, 5 mM NaCl, 25 mM MgCl2, 1 mM beta-mercaptoethanol, at pH 7.0); Plasmodium falciparum [Quesada-Soriano 2010]
- 0.1616 mM-1 s-1 for dCTP (at 25°C in 25 mM MES, 5 mM NaCl, 25 mM MgCl2, 1 mM beta-mercaptoethanol, at pH 7.0); Homo sapiens [Quesada-Soriano 2010]
- 100 mM-1 s-1 for dUTP (mutant enzyme R111A, in 50 mM HEPES (pH 7.5), 5 mM MgCl2, 1 mM MnCl2, 0.5 mM NiCl2, at 30°C); Saccharomyces cerevisiae [Tchigvintsev 2011]
- 1000 mM-1 s-1 for dUTP (mutant enzyme R158E, at pH 7.5 and 20°C); white spot syndrome virus [Zang 2018]
- 10000 mM-1 s-1 for dUTP (wild type enzyme, at pH 7.5 and 20°C); Escherichia coli [Zang 2018]
- 110 mM-1 s-1 for 2'-deoxy-5-fluoro-UTP (at 25°C in 25 mM MES, 5 mM NaCl, 25 mM MgCl2, 1 mM beta-mercaptoethanol, at pH 7.0); Plasmodium falciparum [Quesada-Soriano 2010]
- 1200 mM-1 s-1 for dUTP (mutant enzyme R158A, at pH 7.5 and 20°C); white spot syndrome virus [Zang 2018]
- 13 mM-1 s-1 for dTTP (in the presence of 5 mM Mg2+, at pH 8.2 and 25°C); Dugesia ryukyuensis [Alam 2019]
- 14 mM-1 s-1 for dGTP (in the presence of 5 mM Mg2+, at pH 8.2 and 25°C); Dugesia ryukyuensis [Alam 2019]
- 150 mM-1 s-1 for UTP (mutant enzyme Y88A, in 50 mM HEPES (pH 7.5), 5 mM MgCl2, 1 mM MnCl2, 0.5 mM NiCl2, at 30°C); Saccharomyces cerevisiae [Tchigvintsev 2011]
- 16 mM-1 s-1 for dATP (in the presence of 5 mM Mg2+, at pH 8.2 and 25°C); Dugesia ryukyuensis [Alam 2019]
- 160 mM-1 s-1 for dUTP (mutant enzyme R24T, at pH 7.5 and 20°C); white spot syndrome virus [Zang 2018]
- 180 mM-1 s-1 for dUTP (mutant enzyme Y88A, in 50 mM HEPES (pH 7.5), 5 mM MgCl2, 1 mM MnCl2, 0.5 mM NiCl2, at 30°C); Saccharomyces cerevisiae [Tchigvintsev 2011]
- 1800 mM-1 s-1 for dUTP (wild type enzyme, with 1 mM MgCl2, in 0.5 mM bicine-NaOH, pH 7.8, at 25°C); Human gammaherpesvirus 4 [Freeman 2009]
- 1900 mM-1 s-1 for dUTP (mutant enzyme F158W, in 1 mM HEPES pH 7.5 containing 100 mM KCl and 5 mM MgCl2, at 20°C); Homo sapiens [Pecsi 2010]
- 20 mM-1 s-1 for dUTP (mutant enzyme D131S/G78D, with 1 mM MgCl2, in 0.5 mM bicine-NaOH, pH 7.8, at 25°C); Human gammaherpesvirus 4 [Freeman 2009]
- 200 mM-1 s-1 for dUTP (wild type enzyme, without MgCl2, in 0.5 mM bicine-NaOH, pH 7.8, at 25°C); Human gammaherpesvirus 4 [Freeman 2009]
- 21 mM-1 s-1 for dCTP (in the presence of 5 mM Mg2+, at pH 8.2 and 25°C); Dugesia ryukyuensis [Alam 2019]
- 2100 mM-1 s-1 for dUTP (mutant enzyme K150E, at pH 7.5 and 20°C); white spot syndrome virus [Zang 2018]
- 2300 mM-1 s-1 for dUTP (wild type enzyme, without MgCl2, with dithiothreitol, in 0.5 mM bicine-NaOH, pH 7.8, at 25°C); Human gammaherpesvirus 4 [Freeman 2009]
- 240 mM-1 s-1 for dUTP (mutant enzyme F166Y, at pH 7.5 and 20°C); white spot syndrome virus [Zang 2018]
- 2400 mM-1 s-1 for dUTP (mutant enzyme K150A, at pH 7.5 and 20°C); white spot syndrome virus [Zang 2018]
- 250 mM-1 s-1 for dUTP (mutant enzyme T22R/R116S, at pH 7.5 and 20°C); Escherichia coli [Zang 2018]
- 2800 mM-1 s-1 for dUTP (mutant enzyme C4S, with 1 mM MgCl2, in 0.5 mM bicine-NaOH, pH 7.8, at 25°C); Human gammaherpesvirus 4 [Freeman 2009]
- 29 mM-1 s-1 for dITP (wild type enzyme, in 50 mM HEPES (pH 7.5), 5 mM MgCl2, 1 mM MnCl2, 0.5 mM NiCl2, at 30°C); Saccharomyces cerevisiae [Tchigvintsev 2011]
- 3000 mM-1 s-1 for dUTP (mutant enzyme D170G, at pH 7.5 and 20°C); white spot syndrome virus [Zang 2018]
- 32 mM-1 s-1 for dUTP (mutant enzyme DELTA134-153, at pH 7.5 and 20°C); white spot syndrome virus [Zang 2018]
- 3700 mM-1 s-1 for dUTP (mutant enzyme V160D, at pH 7.5 and 20°C); white spot syndrome virus [Zang 2018]
- 4400 mM-1 s-1 for dUTP (wild type enzyme, at pH 7.5 and 20°C); white spot syndrome virus [Zang 2018]
- 520 mM-1 s-1 for dUTP (mutant enzyme R166S, at pH 7.5 and 20°C); Escherichia coli [Zang 2018]
- 580 mM-1 s-1 for dUTP (mutant enzyme S115R, at pH 7.5 and 20°C); white spot syndrome virus [Zang 2018]
- 5800 mM-1 s-1 for dUTP (wild type enzyme, in 1 mM HEPES pH 7.5 containing 100 mM KCl and 5 mM MgCl2, at 20°C); Homo sapiens [Pecsi 2010]
- 6 mM-1 s-1 for dUTP (mutant enzyme D131N, with 1 mM MgCl2, in 0.5 mM bicine-NaOH, pH 7.8, at 25°C); Human gammaherpesvirus 4 [Freeman 2009]
- 600 mM-1 s-1 for 2'-deoxy-5-fluoro-UTP (at 25°C in 25 mM MES, 5 mM NaCl, 25 mM MgCl2, 1 mM beta-mercaptoethanol, at pH 7.0); Homo sapiens [Quesada-Soriano 2010]
- 610 mM-1 s-1 for dUTP (mutant enzyme DELTA170-171, at pH 7.5 and 20°C); white spot syndrome virus [Zang 2018]
- 6100 mM-1 s-1 for dUTP (mutant enzyme K96A, at pH 8.0 and 25°C); Plasmodium falciparum [Recio 2011]
- 62 mM-1 s-1 for dUTP (mutant enzyme F158A, in 1 mM HEPES pH 7.5 containing 100 mM KCl and 5 mM MgCl2, at 20°C); Homo sapiens [Pecsi 2010]
- 6300 mM-1 s-1 for dUTP (mutant enzyme F46A, at pH 8.0 and 25°C); Plasmodium falciparum [Recio 2011]
- 6500 mM-1 s-1 for dUTP (in the presence of 5 mM Mn2+, at pH 8.2 and 25°C); Dugesia ryukyuensis [Alam 2019]
- 6600 mM-1 s-1 for dUTP (at 25°C in 25 mM MES, 5 mM NaCl, 25 mM MgCl2, 1 mM beta-mercaptoethanol, at pH 7.0); Homo sapiens [Quesada-Soriano 2010]
- 71 mM-1 s-1 for dUTP (mutant enzyme D34N, at pH 7.5 and 20°C); white spot syndrome virus [Zang 2018]
- 7100 mM-1 s-1 for dUTP (at 25°C in 25 mM MES, 5 mM NaCl, 25 mM MgCl2, 1 mM beta-mercaptoethanol, at pH 7.0); Plasmodium falciparum [Quesada-Soriano 2010]
- 7100 mM-1 s-1 for dUTP (mutant enzyme I117A, at pH 8.0 and 25°C); Plasmodium falciparum [Recio 2011]
- 7300 mM-1 s-1 for dUTP (wild type enzyme, at pH 8.0 and 25°C); Plasmodium falciparum [Recio 2011]
- 74 mM-1 s-1 for dUTP (mutant enzyme R24T/S115R/D170G, at pH 7.5 and 20°C); white spot syndrome virus [Zang 2018]
- 740 mM-1 s-1 for dUTP (wild type enzyme, in 50 mM HEPES (pH 7.5), 5 mM MgCl2, 1 mM MnCl2, 0.5 mM NiCl2, at 30°C); Saccharomyces cerevisiae [Tchigvintsev 2011]
- 75 mM-1 s-1 for dUTP (mutant enzyme D170L, at pH 7.5 and 20°C); white spot syndrome virus [Zang 2018]
- 76 mM-1 s-1 for dUTP (mutant enzyme R24T/S115R, at pH 7.5 and 20°C); white spot syndrome virus [Zang 2018]
- 8 mM-1 s-1 for dUTP (mutant enzyme D131S, with 1 mM MgCl2, in 0.5 mM bicine-NaOH, pH 7.8, at 25°C); Human gammaherpesvirus 4 [Freeman 2009]
- 8 mM-1 s-1 for dUTP (mutant enzyme R268A, with 1 mM MgCl2, in 0.5 mM bicine-NaOH, pH 7.8, at 25°C); Human gammaherpesvirus 4 [Freeman 2009]
- 8500 mM-1 s-1 for dUTP (in the presence of 5 mM Mg2+, at pH 8.2 and 25°C); Dugesia ryukyuensis [Alam 2019]
- 9.8 mM-1 s-1 for dUTP (mutant enzyme R161K, at pH 7.5 and 20°C); white spot syndrome virus [Zang 2018]
- 90 mM-1 s-1 for dUTP (mutant enzyme Q114A, in 50 mM HEPES (pH 7.5), 5 mM MgCl2, 1 mM MnCl2, 0.5 mM NiCl2, at 30°C); Saccharomyces cerevisiae [Tchigvintsev 2011]
- 970 mM-1 s-1 for dUTP (mutant enzyme R158W, at pH 7.5 and 20°C); white spot syndrome virus [Zang 2018]

Specific activity:
- 0.0105 µmol/min/mg; Mus musculus [Grindey 1971]
- 0.52 µmol/min/mg (mutant enzyme E145Q, in 50 mM HEPES, pH 6.8, at 50°C); Methanocaldococcus jannaschii [Siggaard 2009]
- 0.7 µmol/min/mg; Homo sapiens [Ingraham 1982]
- 1.33 µmol/min/mg (mutant enzyme E145A, in 50 mM HEPES, pH 6.8, at 50°C); Methanocaldococcus jannaschii [Siggaard 2009]
- 1.46 µmol/min/mg (enzyme from uninfected KB cells); Homo sapiens [Williams 1984b]
- 16 µmol/min/mg; Homo sapiens [Caradonna 1984]
- 2.171 µmol/min/mg (enzyme from HSV-1-infected cells); Human alphaherpesvirus 1 [Williams 1984b]
- 23.9 µmol/min/mg (purified recombinant enzyme); Paramecium bursaria Chlorella virus 1 [Zhang 2005]
- 25.75 µmol/min/mg (purified recombinant enzyme); Plasmodium falciparum [Whittingham 2005]
- 44.06 µmol/min/mg; Leishmania major [Camacho 2000]
- 69 µmol/min/mg (purified enzyme); Spbetavirus SPbeta [Persson 2005]
- 8.8 µmol/min/mg (wild type enzyme, in 50 mM HEPES, pH 6.8, at 50°C); Methanocaldococcus jannaschii [Siggaard 2009]

Function:
- malfunction (dUTPase down-regulation increases decitabine-induced toxicity in HeLa and MRC-5 cells at a wide range of doses); Homo sapiens [Guiomar 2016]
- malfunction (dUTPase knock-out results in lethality); Mycolicibacterium smegmatis [Pecsi 2012]
- malfunction (enzyme null mutants are not viable); Plasmodium berghei [Kumar 2019]
- malfunction (lack of dUTPase leads to uracil-substituted DNA that perturbs base excision repair, resulting in DNA fragmentation and thymine-less cell death); Drosophila melanogaster [Merenyi 2010]
- metabolism (the enzyme contributes to the cellular response to the anti-cancer nucleoside decitabine. Exposure of HeLa cells to decitabine upregulates the expression of several pyrimidine metabolic enzymes including DCTPP1, dUTPase, dCMP deaminase and thymidylate synthase. dUTPase down-regulation enhances the cytotoxic effect of decitabine producing an accumulation of nucleoside triphosphates containing uracil as well as uracil misincorporation and double-strand breaks in genomic DNA); Homo sapiens [Guiomar 2016]
- metabolism (the enzyme is involved de novo biosynthesis of dTTP and sanitizing the deoxynucleotide pool by the specific removal of dUTP); Homo sapiens [Guiomar 2016]
- physiological function (dUTPase is responsible for prevention of uracil incorporation into DNA); Drosophila melanogaster [Merenyi 2010]
- physiological function (enzyme activates nuclear factor NF-kappaB through ligation of TLR2/TLR1 heterodimers. Activation of NF-kappaB is inhibited by anti-TLR2 blocking antibodies and the overexpression of dominant-negative constructs of TLR2, lacking the TIR domain, and MyD88 in human embryonic kidney 293 cells expressing TLR2/TLR1. Treatment of human dendritic cells and peripheral blood mononuclear cells with the dUTPases results in the secretion of the inflammatory cytokines IL-1beta, IL-6, IL-8, IL-12, TNF-alpha, IL-10, and IFN-gamma); Human alphaherpesvirus 2, Human alphaherpesvirus 3, Human betaherpesvirus 6A, Human gammaherpesvirus 8 [Ariza 2014]
- physiological function (enzyme induces the transfer of staphylococcal pathogenicity island-encoded virulence factors by switching between active (dUTP-bound) and inactive (apo state) conformations, a conversion catalyzed by their intrinsic dUTPase activity. Binding to dUTP reorders the C-terminal motif V of the enzyme, rendering the protein into the active conformation required for staphylococcal pathogenicity island derepression. The conversion to the apo state conformation by hydrolysis of the bound dUTP generates a protein that is unable to induce the staphylococcal pathogenicity island cycle); Dubowvirus dv80alpha [Tormo-Mas 2013]
- physiological function (the enzyme is involved in nucleotide metabolism that acts as first line of defence against uracil incorporation into DNA); Plasmodium falciparum [Baragana 2011]
- physiological function (the enzyme is required for productive replication of African swine fever virus in swine macrophages); African swine fever virus [Li 2019b]
- physiological function (the enzyme plays a key role in preventing uracil incorporation into DNA); Saccharomyces cerevisiae [Tchigvintsev 2011]
- physiological function (the enzyme plays a role in modulating the host immune response. The enzyme contributes to the upregulation of type I interferons and is not required for virus replication in vitro); Fowl adenovirus 9 [Deng 2017]
- physiological function (the enzyme upregulates the expression of type I interferons, but is not required for viral DNA or virus replication in CH-SAH cells); Fowl adenovirus 9 [Deng 2016]
- physiological function (the expression of phage-related pathogenicity islands transfer initiating proteins is repressed by proteins called Stl. Phage phi11 helper phage dUTPase eliminates Stl binding to its cognate DNA by binding tightly to Stl protein. dUTPase enzymatic activity is strongly inhibited in the dUTPase:Stl complex and the dUTPase:dUTP complex is inaccessible to the Stl repressor); Staphylococcus phage phi11 [Szabo 2014]

Expression:
- down-regulated (dUTPase transcription is downregulated upon 20-hydroxyecdysone treatment); Drosophila melanogaster [Horvath 2015]
- up-regulated (exposure of HeLa cells to decitabine upregulates the expression of several pyrimidine metabolic enzymes including DCTPP1, dUTPase, dCMP deaminase and thymidylate synthase); Homo sapiens [Guiomar 2016]

Localisation:
- analysis of subcellular localization of dUTPase, no localization in the mitochondrion or kinetoplast; Trypanosoma brucei [Castillo-Acosta 2008]
- both isoforms can be present within the nuclear microenvironment, although at different stages of cell cycle by strict timing to the nuclear cleavage phases; Drosophila melanogaster [Muha 2009]
- intracellular labeling of the enzyme in intracranial tumors with marker Ki-67, overview; Homo sapiens [Romeike 2005]
- subcellular localization study, no localization of the enzyme in mitochondria; Drosophila melanogaster [Bekesi 2004]
- cytoplasm; Acholeplasma laidlawii, Rana grylio iridovirus [Williams 1985a, Zhao 2007]
- cytoplasm (21 kDa isozyme, the 21 kDa isozyme is excluded from the nuclei during interphase, it is shifted to the nucleus during prophase and forthcoming mitotic steps); Drosophila melanogaster [Muha 2009]
- cytoplasm (one isozyme might be located in the cytoplasm); Drosophila melanogaster [Bekesi 2004]
- cytoplasm (the short isoform of dUTPase (NTT-DUT) remains exclusively in the cytoplasm); Drosophila melanogaster [Merenyi 2010]
- cytosol; Rattus norvegicus [Hokari 1982]
- intracellular; Plasmodium falciparum [Whittingham 2005]
- mitochondrion; Homo sapiens [Studebaker 2005]
- mitochondrion (enzyme form DUT-M); Homo sapiens [Ladner 1996]
- nucleus; Homo sapiens, Trypanosoma brucei [Wist 1979, Kajimoto 2008, Castillo-Acosta 2008, Rotoli 2018]
- nucleus (23 kDa isozyme, the 21 kDa isozyme is excluded from the nuclei during interphase, it is shifted to the nucleus during prophase and forthcoming mitotic steps); Drosophila melanogaster [Muha 2009]
- nucleus (enzyme form DUT-N); Homo sapiens [Ladner 1996]
- nucleus (nuclear isozyme); Homo sapiens [Romeike 2005, Toth 2007]
- nucleus (one isozyme might be located in the nucleus); Drosophila melanogaster [Bekesi 2004]
- nucleus (the long isoform of dUTPase (LD-DUT) is specifically targeted into the nucleus); Drosophila melanogaster [Merenyi 2010]

Source tissue:
- expression in primordial tissues, such as in the imaginal discs of larvae, in the larval brain and in reproductive organs; Drosophila melanogaster [Horvath 2015]
- intracellular labeling of the enzyme in intracranial tumors with marker Ki-67, overview; Homo sapiens [Romeike 2005]
- several astrocytoma, oligodendrogliomas, oligoastrocytomas, meningiomas, ependymomas, and metastatic acrcinomas, overview; Homo sapiens [Romeike 2005]
- temporal expression pattern during the viral infection course, DUT is an early viral gene, overview; Rana grylio iridovirus [Zhao 2007]
- the enzyme is constitutively expressed in the adult fly; Drosophila melanogaster [Bekesi 2004]
- the enzyme is expressed in different life stages. Trypanosoma brucei brucei bloodstream form cell line S16 and the procyclic cell line 449; Trypanosoma brucei [Castillo-Acosta 2008]
- A-549 cell; Homo sapiens [Rotoli 2018]
- blast cell (of patient with acute lymphocytic leukemia); Homo sapiens [Williams 1979]
- BON-1 cell (an endocrine pancreatic cell line); Homo sapiens [Lankat-Buttgereit 2008]
- carcinoma cell (dUTPase is upregulated in human tumor cells); Homo sapiens [Vertessy 2009]
- CCD-18Co cell; Homo sapiens [Rotoli 2018]
- colorectal cancer cell (primary cancer, patients after surgery, expression levels of the enzyme in the primary colorectal cancer of patients with and without distant metastases, the expression level is 3fold higher in the first case, overview); Homo sapiens [Kawahara 2009]
- DMS-114 cell; Homo sapiens [Kajimoto 2008]
- embryo; Drosophila melanogaster [Bekesi 2004]
- embryo (at the syncytial blastoderm stage, localization shifts of dUTPase isozymes within embryos, overview); Drosophila melanogaster [Muha 2009]
- embryo (embryos respresenting the only step in the life cycle of Drosophila with clearly detectable levels of the enzyme); Drosophila melanogaster [Giroir 1987]
- FL cell (amnion epithelial cells); Homo sapiens [Wu 2006]
- HeLa cell; Homo sapiens [Williams 1979, Ingraham 1982, Caradonna 1984, Studebaker 2005, Guiomar 2016]
- HeLa cell (enzyme form DUT-N is approximately 30fold more abundant in HeLa cells than in DUT-M cells); Homo sapiens [Ladner 1996]
- HeLa-S3 cell; Homo sapiens [Williams 1979, Williams 1984b, Ladner 1996]
- HT-29 cell; Homo sapiens [Studebaker 2005]
- KB cell; Homo sapiens [Williams 1979, Ingraham 1982, Caradonna 1984, Ladner 1996]
- KB cell (KB cells induced or not induced with herpes simplex virus type 1); Homo sapiens [Williams 1984b]
- L-1210 cell; Mus musculus [Grindey 1971]
- larva (reduced enzyme expression); Drosophila melanogaster [Bekesi 2004]
- liver (regenerating, activity in rat liver begins to rise 16 h after partial hepatectomy and reaches a maximum about 24 h after the operation, rising to at least 5 to 6 times the normal level); Rattus norvegicus [Hokari 1982]
- lung cancer cell; Homo sapiens [Kajimoto 2008]
- lymphoid tissue; Homo sapiens [Ingraham 1982]
- ovary; Drosophila melanogaster [Bekesi 2004]
- RAJI cell; Homo sapiens [Williams 1979, Ingraham 1982, Caradonna 1984, Ladner 1996]
- root (meristem cells, high levels of dUTPase in both resting and proliferating root meristem cells. Activity increase at the G1/S boundary, remains high throughout S phase, and shows almost undetectable levels during G1 and G2); Allium cepa [Pardo 1990]
- SAOS-2 cell; Homo sapiens [Rotoli 2018]
- schizont (asexual stage); Plasmodium falciparum [Whittingham 2005]
- spleen (activity in spleens of rats made anemic by phenylhydrazine is about 30times higher than that in spleens of untreated animals); Rattus norvegicus [Hokari 1987]
- SW-620 cell; Homo sapiens [Studebaker 2005]
- trophozoite (proliferative intraerythroctic); Plasmodium falciparum [Whittingham 2005]
- U2-OS cell; Homo sapiens [Rotoli 2018]

Post-translational modification:
- phosphoprotein (nuclear dUTPase is phosphorylated by the phosphorylated cyclin-cdc2 complex); Homo sapiens [Kajimoto 2008]

Variants:
- down-regulation of the enzyme activity by RNAi greatly reduces cell proliferation and increases the intracellular levels of dUTP. Defects in growth can be partially reverted by the addition of exogenous thymidine. dUTPase-depleted cells present hypersensitivity to methotrexate, a drug that increases the intracellular pools of dUTP, and enhanced uracil-DNA glycosylase activity, the first step in base excision repair, overview; Trypanosoma brucei [Castillo-Acosta 2008]
- increase in the expression of dUTPase in human lung and ovarian tumor cell lines is known to result in resistance to 5-fluorouracil; Homo sapiens [Kajimoto 2008]
- mutations of a suggested hinge proline destabilize Escherichia coli dUTPase without preventing trimeric organization; Escherichia coli [Takacs 2009]
- mutations of a suggested hinge proline destabilize human dUTPase without preventing trimeric organization. But trimer formation is prevented in the human enzyme by truncating the C-terminus before the swapping arm; Homo sapiens [Takacs 2009]
- overexpression of programmed cell death protein 4, Pdcd4, in a human endocrine pancreatic cell line Bon-1 decreases levels of dUTPase, but does not in colon carcinoma cell line HCT116, treatment of a human breast adenocarcinoma cell line MCF-7, with 5-fluorouracil results in regulated expression of Pdcd4 and dUTPase, overview; Homo sapiens [Lankat-Buttgereit 2008]
- removal of the physiologically present, very flexible 28-residue C-terminal segment does not perturb catalytic function but facilitates crystallization; Drosophila melanogaster [Takacs 2009]
- the DELTA-loop deletion mutant is created by deletion of the five (Ala133-Ser137) loop-specific amino acids and shows reduced kcat and increased Km values for dUTP; Mycobacterium tuberculosis [Pecsi 2012]
- C4S (the mutant shows increased activity compared to the wild type enzyme); Human gammaherpesvirus 4 [Freeman 2009]
- D131E (the mutant is completely devoid of enzymatic activity); Human gammaherpesvirus 4 [Freeman 2009]
- D131N (the mutant shows decreased activity compared to the wild type enzyme); Human gammaherpesvirus 4 [Freeman 2009]
- D131S (the mutant shows decreased activity compared to the wild type enzyme); Human gammaherpesvirus 4 [Freeman 2009]
- D131S/G78D (the mutant shows decreased activity compared to the wild type enzyme); Human gammaherpesvirus 4 [Freeman 2009]
- D170G (the mutant shows 68% of wild type activity); white spot syndrome virus [Zang 2018]
- D170L (the mutant shows 1.7% of wild type activity); white spot syndrome virus [Zang 2018]
- D28N/H145W (the Asp/Asn mutation within Motif I results in approximately 50fold decrease of steady-state rate and significantly weakens the interaction of the protein with alpha,beta-imido-dUTP (15fold) whereas dUMP binding is only slightly affected); Mycobacterium tuberculosis [Takacs 2010]
- D32A (the mutant exhibits negligible activity); Saccharomyces cerevisiae [Tchigvintsev 2011]
- D33A (the enzyme activity of the mutant is almost totally abolished); African swine fever virus [Li 2019a]
- D34N (the mutant shows 1.6% of wild type activity); white spot syndrome virus [Zang 2018]
- D48E/N57S (active site mutant); bovine immunodeficiency virus [Hizi 2015]
- D49N/F158W (the Asp/Asn mutation within motif I results in approximately 1000fold decrease of steady-state rate and significantly weakens the interaction of the protein with alpha,beta-imido-dUTP (4fold) whereas dUMP binding is only slightly affected); Homo sapiens [Takacs 2010]
- D81A (mutant presents a 3fold reduced dUTP-binding capacity and an extremely low hydrolytic activity. Mutant is unable to induce transcription of the Stl-repressed SaPIbov1 genes even when expressed at a high level); Dubowvirus dv80alpha [Tormo-Mas 2013]
- D81N (mutant presents a 3fold reduced dUTP-binding capacity and an extremely low hydrolytic activity); Dubowvirus dv80alpha [Tormo-Mas 2013]
- D85A (the mutant exhibits negligible activity); Saccharomyces cerevisiae [Tchigvintsev 2011]
- D87A (the mutant exhibits negligible activity); Saccharomyces cerevisiae [Tchigvintsev 2011]
- D87A/R137A/D85A (inactive); Saccharomyces cerevisiae [Tchigvintsev 2011]
- D88N (inactive); white spot syndrome virus [Zang 2018]
- D90N (no effect on Km, strong decrease in catalytic activity, H-bonding significantly altered); Escherichia coli [Barabas 2004]
- D90N (site-directed mutagenesis); Escherichia coli [Palmen 2008]
- D91A (the enzyme activity of the mutant is almost totally abolished); African swine fever virus [Li 2019a]
- DELTA134-153 (the mutant shows 0.73% of wild type activity); white spot syndrome virus [Zang 2018]
- DELTA160-187 (truncated form); Drosophila melanogaster [Kovari 2004a]
- DELTA161-170 (inactive); white spot syndrome virus [Zang 2018]
- DELTA170-171 (the mutant shows 14% of wild type activity); white spot syndrome virus [Zang 2018]
- E145A (the mutant shows reduced specific activity towards dUTP); Methanocaldococcus jannaschii [Siggaard 2009]
- E145Q (the mutant shows reduced specific activity towards dUTP); Methanocaldococcus jannaschii [Siggaard 2009]

References:
[Grindey 1971] Grindey, G.B.; Nichol, Ch.A. Mammalian deoxyuridine 5-triphosphate pyrophosphatase (1971), Biochim. Biophys. Acta, 240, 180-183.
[Williams 1979] Williams, M.V.; Cheng, Y. Human deoxyuridine triphosphate nucleotidohydrolase. Purification and characterization of the deoxyuridine triphosphate nucleotidohydrolase from acute lymphocytic leukemia (1979), J. Biol. Chem., 254, 2897-2901.
[Wist 1979] Wist, E. Partial purification of deoxyuridine triphosphate nucleotidohydrolase and its effect on DNA synthesis in isolated HeLa cell nuclei (1979), Biochim. Biophys. Acta, 565, 98-106.
[Hokari 1982] Hokari, S.; Sakagishi, Y.; Tsukada, K. Enhanced activity of deoxyuridine 5'-triphosphatase in regenerating rat liver (1982), Biochem. Biophys. Res. Commun., 108, 95-101.
[Ingraham 1982] Ingraham, H.A.; Goulian, M. Deoxyuridine triphosphatase: a potential site of interaction with pyrimidine nucleotide analogues (1982), Biochem. Biophys. Res. Commun., 109, 746-752.
[Caradonna 1984] Caradonna, S.J.; Adamkiewicz, D.M. Purification and properties of the deoxyuridine triphosphate nucleotidohydrolase enzyme derived from HeLa S3 cells. Comparison to a distinct dUTP nucleotidohydrolase induced in herpes simplex virus-infected HeLa S3 cells (1984), J. Biol. Chem., 259, 5459-5464.
[Williams 1984b] Williams, M.V. Deoxyuridine triphosphate nucleotidohydrolase induced by herpes simplex virus type 1. Purification and characterization of induced enzyme (1984), J. Biol. Chem., 259, 10080-10084.
[Williams 1985a] Williams, M.V.; Pollack, J.D. Pyrimidine deoxyribonucleotide metabolism in Acholeplasma laidlawii B-PG9 (1985), J. Bacteriol., 161, 1029-1033.
[Giroir 1987] Giroir, L.E.; Deutsch, W.A. Drosophila deoxyuridine triphosphatase. Purification and characterization (1987), J. Biol. Chem., 262, 130-134.
[Hokari 1987] Hokari, S.; Sakagishi, Y. Purification and characterization of deoxyuridine triphosphate nucleotidohydrolase from anemic rat spleen: a trimer composition of the enzyme protein (1987), Arch. Biochem. Biophys., 253, 350-356.
[Camacho 2000] Camacho, A.; Hilgado-Zarco, F.; Bernier-Villamor, V.; Ruiz-PeæRez, L.M.; Gonzalez-Pacanowska, D. Properties of Leishmania major dUTP nucleotidohydrolase, a distinct nucleotide-hydrolysing enzyme in kinetoplastids (2000), Biochem. J., 346, 163-168.
[Ladner 1996] Ladner, R.D.; McNulty, D.E.; Carr, S.A.; Roberts, G.D.; Caradonna, S.J. Characterization of distinct nuclear and mitochondrial forms of human deoxyuridine triphosphate nucleotidohydrolase (1996), J. Biol. Chem., 271, 7745-7751.
[Pardo 1990] Pardo, E.G.; Gutierrez, C Cell cycle-and differentiation stage-dependent variation of dUTPase activity in higher plant cells (1990), Exp. Cell Res., 186, 90-98.
[Kovari 2004a] Kovari, J.; Barabas, O.; Takacs, E.; Bekesi, A.; Dubrovay, Z.; Pongracz, V.; Zagyva, I.; Imre, T.; Szabo, P.; Vertessy, B.G. Altered active site flexibility and a structural metal-binding site in eukaryotic dUTPase: kinetic characterization, folding, and crystallographic studies of the homotrimeric Drosophila enzyme (2004), J. Biol. Chem., 279, 17932-17944.
[Barabas 2004] Barabas, O.; Pongracz, V.; Kovari, J.; Wilmanns, M.; Vertessy, B.G. Structural insights into the catalytic mechanism of phosphate ester hydrolysis by dUTPase (2004), J. Biol. Chem., 279, 42907-42915.
[Studebaker 2005] Studebaker, A.W.; Lafuse, W.P.; Kloesel, R.; Williams, M.V. Modulation of human dUTPase using small interfering RNA (2005), Biochem. Biophys. Res. Commun., 327, 306-310.
[Bekesi 2004] Bekesi, A.; Zagyva, I.; Hunyadi-Gulyas, E.; Pongracz, V.; Kovari, J.; Nagy, A.O.; Erdei, A.; Medzihradszky, K.F.; Vertessy, B.G. Developmental regulation of dUTPase in Drosophila melanogaster (2004), J. Biol. Chem., 279, 22362-22370.
[Zhang 2005] Zhang, Y.; Moriyama, H.; Homma, K.; Van Etten, J.L. Chlorella virus-encoded deoxyuridine triphosphatases exhibit different temperature optima (2005), J. Virol., 79, 9945-9953.
[Romeike 2005] Romeike, B.F.; Boeckeler, A.; Kremmer, E.; Sommer, P.; Krick, C.; Graesser, F. Immunohistochemical detection of dUTPase in intracranial tumors (2005), Pathol. Res. Pract., 201, 727-732.
[Persson 2005] Persson, R.; McGeehan, J.; Wilson, K.S. Cloning, expression, purification, and characterisation of the dUTPase encoded by the integrated Bacillus subtilis temperate bacteriophage SPbeta (2005), Protein Expr. Purif., 42, 92-99.
[Wu 2006] Wu, M.; Shen, J.; Zhan, J.; Yu, Y. dUTP pyrophosphatase, its appearance in extracellular compartment may serve as a potential biomarker for N-methyl-N-nitro-N-nitrosoguanidine exposure in mammalian cells (2006), Proteomics, 6, 3001-3007.
[Whittingham 2005] Whittingham, J.L.; Leal, I.; Nguyen, C.; Kasinathan, G.; Bell, E.; Jones, A.F.; Berry, C.; Benito, A.; Turkenburg, J.P.; Dodson, E.J.; Perez, L.M.; Wilkinson, A.J.; Johansson, N.G.; Brun, R.; Gilbert, I.H.; Pacanowska, D.G.; Wilson, K.S. dUTPase as a platform for antimalarial drug design: structural basis for the selectivity of a class of nucleoside inhibitors (2005), Structure, 13, 329-338.
[Zhao 2007] Zhao, Z.; Ke, F.; Gui, J.; Zhang, Q. Characterization of an early gene encoding for dUTPase in Rana grylio virus (2007), Virus Res., 123, 128-137.
[Lankat-Buttgereit 2008] Lankat-Buttgereit, B.; Lenschen, B.; Schmidt, H.; Goeke, R. The action of Pdcd4 may be cell type specific: evidence that reduction of dUTPase levels might contribute to its tumor suppressor activity in Bon-1 cells (2008), Apoptosis, 13, 157-164.
[Kajimoto 2008] Kajimoto, S.; Horie, M.; Manabe, H.; Masuda, Y.; Shibayama-Imazu, T.; Nakajo, S.; Gong, X.F.; Obama, T.; Itabe, H.; Nakaya, K. A tyrosine kinase inhibitor, beta-hydroxyisovalerylshikonin, induced apoptosis in human lung cancer DMS114 cells through reduction of dUTP nucleotidohydrolase activity (2008), Biochim. Biophys. Acta, 1782, 41-50.
[Toth 2007] Toth, J.; Varga, B.; Kovacs, M.; Malnasi-Csizmadia, A.; Vertessy, B.G. Kinetic mechanism of human dUTPase, an essential nucleotide pyrophosphatase enzyme (2007), J. Biol. Chem., 282, 33572-33582.
[Vertessy 2009] Vertessy, B.G.; Toth, J. Keeping uracil out of DNA: physiological role, structure and catalytic mechanism of dUTPases (2009), Acc. Chem. Res., 42, 97-106.
[Muha 2009] Muha, V.; Zagyva, I.; Venkei, Z.; Szabad, J.; Vertessy, B.G. Nuclear localization signal-dependent and -independent movements of Drosophila melanogaster dUTPase isoforms during nuclear cleavage (2009), Biochem. Biophys. Res. Commun., 381, 271-275.
[Palmen 2008] Palmen, L.G.; Becker, K.; Buelow, L.; Kvassman, J.O. A double role for a strictly conserved serine: further insights into the dUTPase catalytic mechanism (2008), Biochemistry, 47, 7863-7874.
[Takacs 2009] Takacs, E.; Barabas, O.; Petoukhov, M.V.; Svergun, D.I.; Vertessy, B.G. Molecular shape and prominent role of beta-strand swapping in organization of dUTPase oligomers (2009), FEBS Lett., 583, 865-871.
[Castillo-Acosta 2008] Castillo-Acosta, V.M.; Estevez, A.M.; Vidal, A.E.; Ruiz-Perez, L.M.; Gonzalez-Pacanowska, D. Depletion of dimeric all-alpha dUTPase induces DNA strand breaks and impairs cell cycle progression in Trypanosoma brucei (2008), Int. J. Biochem. Cell Biol., 40, 2901-2913.
[Kawahara 2009] Kawahara, A.; Akagi, Y.; Hattori, S.; Mizobe, T.; Shirouzu, K.; Ono, M.; Yanagawa, T.; Kuwano, M.; Kage, M. Higher expression of deoxyuridine triphosphatase (dUTPase) may predict the metastasis potential of colorectal cancer (2009), J. Clin. Pathol., 62, 364-369.
[Siggaard 2009] Siggaard, J.H.; Johansson, E.; Vognsen, T.; Helt, S.S.; Harris, P.; Larsen, S.; Willemoes, M. Concerted bifunctionality of the dCTP deaminase-dUTPase from Methanocaldococcus jannaschii: a structural and pre-steady state kinetic analysis (2009), Arch. Biochem. Biophys., 490, 42-49.
[Quesada-Soriano 2010] Quesada-Soriano, I.; Casas-Solvas, J.M.; Recio, E.; Ruiz-Perez, L.M.; Vargas-Berenguel, A.; Gonzalez-Pacanowska, D.; Garcia-Fuentes, L. Kinetic properties and specificity of trimeric Plasmodium falciparum and human dUTPases (2010), Biochimie, 92, 178-186.
[Merenyi 2010] Merenyi, G.; Konya, E.; Vertessy, B.G. Drosophila proteins involved in metabolism of uracil-DNA possess different types of nuclear localization signals (2010), FEBS J., 277, 2142-2156.
[Takacs 2010] Takacs, E.; Nagy, G.; Leveles, I.; Harmat, V.; Lopata, A.; Toth, J.; Vertessy, B.G. Direct contacts between conserved motifs of different subunits provide major contribution to active site organization in human and mycobacterial dUTPases (2010), FEBS Lett., 584, 3047-3054.
[Freeman 2009] Freeman, L.; Buisson, M.; Tarbouriech, N.; Van der Heyden, A.; Labbe, P.; Burmeister, W.P. The flexible motif V of Epstein-Barr virus deoxyuridine 5'-triphosphate pyrophosphatase is essential for catalysis (2009), J. Biol. Chem., 284, 25280-25289.
[Pecsi 2010] Pecsi, I.; Leveles, I.; Harmat, V.; Vertessy, B.G.; Toth, J. Aromatic stacking between nucleobase and enzyme promotes phosphate ester hydrolysis in dUTPase (2010), Nucleic Acids Res., 38, 7179-7186.
[Tchigvintsev 2011] Tchigvintsev, A.; Singer, A.U.; Flick, R.; Petit, P.; Brown, G.; Evdokimova, E.; Savchenko, A.; Yakunin, A.F. Structure and activity of the Saccharomyces cerevisiae dUTP pyrophosphatase DUT1, an essential housekeeping enzyme (2011), Biochem. J., 437, 243-253.
[Baragana 2011] Baragana, B.; McCarthy, O.; Sanchez, P.; Bosch-Navarrete, C.; Kaiser, M.; Brun, R.; Whittingham, J.L.; Roberts, S.M.; Zhou, X.X.; Wilson, K.S.; Johansson, N.G.; Gonzalez-Pacanowska, D.; Gilbert, I.H. beta-Branched acyclic nucleoside analogues as inhibitors of Plasmodium falciparum dUTPase (2011), Bioorg. Med. Chem., 19, 2378-2391.
[Recio 2011] Recio, E.; Musso-Buendia, A.; Vidal, A.E.; Ruda, G.F.; Kasinathan, G.; Nguyen, C.; Ruiz-Perez, L.M.; Gilbert, I.H.; Gonzalez-Pacanowska, D. Site-directed mutagenesis provides insights into the selective binding of trityl derivatives to Plasmodium falciparum dUTPase (2011), Eur. J. Med. Chem., 46, 3309-3314.
[Pecsi 2012] Pecsi, I.; Hirmondo, R.; Brown, A.C.; Lopata, A.; Parish, T.; Vertessy, B.G.; Toth, J. The dUTPase enzyme is essential in Mycobacterium smegmatis (2012), PLoS ONE, 7, e37461.
[Horvath 2015] Horvath, A.; Batki, J.; Henn, L.; Lukacsovich, T.; Rona, G.; Erdelyi, M.; Vertessy, B.G. dUTPase expression correlates with cell division potential in Drosophila melanogaster (2015), FEBS J., 282, 1998-2013.
[Ariza 2014] Ariza, M.; Glaser, R.; Williams, M. Human herpesviruses-1 encoded dUTPases: A family of proteins that modulate dendritic cell function and innate immunity (2014), Front. Microbiol., 5, 504.
[Tormo-Mas 2013] Tormo-Mas, M.A.; Donderis, J.; Garcia-Caballer, M.; Alt, A.; Mir-Sanchis, I.; Marina, A.; Penades, J.R. Phage dUTPases control transfer of virulence genes by a proto-oncogenic G protein-like mechanism (2013), Mol. Cell, 49, 947-958.
[Szabo 2014] Szabo, J.E.; Nemeth, V.; Papp-Kadar, V.; Nyiri, K.; Leveles, I.; Bendes, A.A.; Zagyva, I.; Rona, G.; Palinkas, H.L.; Besztercei, B.; Ozohanics, O.; Vekey, K.; Liliom, K.; Toth, J.; Vertessy, B.G. Highly potent dUTPase inhibition by a bacterial repressor protein reveals a novel mechanism for gene expression control (2014), Nucleic Acids Res., 42, 11912-11920.
[Guiomar 2016] Guiomar, P.; Andras, H.; Beata, G.; Luis, M.; Dolores, G.; Requena, C.; Vidal, A. The nucleotidohydrolases DCTPP1 and dUTPase are involved in the cellular response to decitabine (2016), Biochem. J., 473, 2635-2643 .
[Alam 2019] Alam, M.S.; Moriyama, H.; Matsumoto, M. Enzyme kinetics of dUTPase from the planarian Dugesia ryukyuensis (2019), BMC Res. Notes, 12, 163 .
[Kumar 2019] Kumar, H.; Kehrer, J.; Singer, M.; Reinig, M.; Santos, J.M.; Mair, G.R.; Frischknecht, F. Functional genetic evaluation of DNA house-cleaning enzymes in the malaria parasite dUTPase and Ap4AH are essential in Plasmodium berghei but ITPase and NDH are dispensable (2019), Expert Opin. Ther. Targets, 23, 251-261 .
[Zang 2018] Zang, K.; Li, F.; Ma, Q. The dUTPase of white spot syndrome virus assembles its active sites in a noncanonical manner (2018), J. Biol. Chem., 293, 1088-1099 .
[Li 2019a] Li, G.; Wang, C.; Yang, M.; Cao, L.; Fu, D.; Liu, X.; Sun, D.; Chen, C.; Wang, Y.; Jia, Z.; Yang, C.; Guo, Y.; Rao, Z. Structural insight into the African swine fever virus dUTPase reveals a novel folding pattern in the dUTPase family (2019), J. Virol., 94, e01698-19 .
[Li 2019b] Li, C.; Chai, Y.; Song, H.; Weng, C.; Qi, J.; Sun, Y.; Gao, G.F. Crystal structure of African swine fever virus dUTPase reveals a potential drug target (2019), mBio, 10, e02483-19 .
[Rotoli 2018] Rotoli, S.M.; Jones, J.L.; Caradonna, S.J. Cysteine residues contribute to the dimerization and enzymatic activity of human nuclear dUTP nucleotidohydrolase (nDut) (2018), Protein Sci., 27, 1797-1809 .
[Hizi 2015] Hizi, A.; Herzig, E. dUTPase the frequently overlooked enzyme encoded by many retroviruses (2015), Retrovirology, 12, 70 .
[Deng 2017] Deng, L.; Griffin, B.D.; Pei, Y.; Leishman, D.; McBey, B.A.; Sharif, S.; Nagy, E. Fowl aviadenovirus 9 dUTPase plays a role in regulation of the host immune response (2017), Viral Immunol., 30, 662-670 .
[Deng 2016] Deng, L.; Qin, X.; Krell, P.; Lu, R.; Sharif, S.; Nagy, E. Characterization and functional studies of fowl adenovirus 9 dUTPase (2016), Virology, 497, 251-261 .